The intestinal epithelial barrier: A therapeutic target?
The intestinal epithelial barrier: A therapeutic target?. Matthew A. Odenwald, et al. Nat Rev Gastroenterol Hepatol. ;14(1):9-21. PMC5554468, F2

During homeostasis (left) there is little underlying mucosal immune activity, and the tight junction-regulated “leak” and “pore” pathways define intestinal permeability. In the presence of an intact epithelium, the tight junction-independent “unrestricted” pathway is sealed. During disease pathogenesis (right), increased mucosal immune activation leads to TNF and IL-13 production, which can lead to increased permeability across the leak and pore pathways, respectively. As disease progresses further, epithelial apoptosis occurs and permeability across the unrestricted pathway dominates. Multiple therapeutic approaches have been proposed to both inhibit disease progression or to restore epithelial barriers after disease onset.

Automatic matches of the figure's words to Homo sapiens gene names (unchecked): TNFRSF1B, EGF, RSPO1, TNF, IL13
